MNXR132569: trypanothione synthase

Reaction: spermidine = Enzyme-Spermidine complex
Not balanced or not checked.
Compounds:
- spermidine (MNXM124; chebi:57834), C7H22N3, charge 3, SMILES [NH3+]CCCC[NH2+]CCC[NH3+]
- Enzyme-Spermidine complex (MNXM163806; sabiorkM:29797)
EC numbers: 6.3.1.9 (trypanothione synthase)

The same reaction in each source database:
- SABIO-RK 14041: Spermidine = Enzyme-Spermidine complex
